Curated chemical-gene interactions, Comparative Toxicogenomics Database
Organism: Anas platyrhynchos

The compound results in decreased expression of mRNA:
- ATG5, BECN1, MAP1LC3B (PMID 35588787)

Interactions in context:
- the compound inhibits the reaction [Vanadates results in increased expression of ATF4 mRNA] (PMID 35588787)
- the compound inhibits the reaction [Vanadates results in increased expression of ATG12 mRNA] (PMID 35588787)
- the compound inhibits the reaction [Vanadates results in increased expression of ATG5 mRNA] (PMID 35588787)
- the compound inhibits the reaction [Vanadates results in increased expression of ATG5 protein] (PMID 35588787)
- the compound inhibits the reaction [Vanadates results in increased expression of BECN1 mRNA] (PMID 35588787)
- the compound inhibits the reaction [Vanadates results in increased expression of BECN1 protein] (PMID 35588787)
- the compound inhibits the reaction [Vanadates results in increased expression of DDIT3 mRNA] (PMID 35588787)
- the compound inhibits the reaction [Vanadates results in increased expression of EEF1D mRNA] (PMID 35588787)
- the compound inhibits the reaction [Vanadates results in increased expression of EIF2AK3 mRNA] (PMID 35588787)
- the compound inhibits the reaction [Vanadates results in increased phosphorylation of EIF2AK3 protein] (PMID 35588787)
- the compound inhibits the reaction [Vanadates results in increased expression of MAP1LC3A mRNA] (PMID 35588787)
- the compound inhibits the reaction [Vanadates results in increased expression of MAP1LC3B mRNA] (PMID 35588787)
- the compound inhibits the reaction [Vanadates results in increased lipidation of MAP1LC3B protein] (PMID 35588787)

Effects on cell and tissue processes:
- the compound inhibits the reaction [Vanadates results in increased autophagosome assembly], in Kidney Tubules, Epithelial Cells, Cells, Cultured, Intracellular Space (PMID 35588787)
- the compound inhibits the reaction [[Vanadates affects cellular calcium ion homeostasis] which results in increased abundance of Calcium], in Kidney Tubules, Epithelial Cells, Cells, Cultured, Intracellular Space (PMID 35588787)

Compound: 7-methyl-5-(1-((3-(trifluoromethyl)phenyl)acetyl)-2,3-dihydro-1H-indol-5-yl)-7H-pyrrolo(2,3-d)pyrimidin-4-amine (MeSH C576403)
